xanthine and xanthosine salvage (MetaCyc pathway; reactions matched in BKMS-react)

- xanthine phosphoribosyltransferase (EC 2.4.2.22) [Escherichia coli K-12 gpt; Bacillus subtilis subsp. subtilis str. 168 xpt]; adenine phosphoribosyltransferase (EC 2.4.2.7) [Homo sapiens APRT; Mus musculus Aprt; Saccharomyces cerevisiae S288C APT1, APT2; Escherichia coli K-12 apt; Arabidopsis thaliana APT1, APT2, APT3, APT4, APT5; Bacillus subtilis subsp. subtilis str. 168 apt]; hypoxanthine phosphoribosyltransferase (EC 2.4.2.8) [Homo sapiens HPRT1; Mus musculus Hprt1; Saccharomyces cerevisiae S288C HPT1; Escherichia coli K-12 hpt; Bacillus subtilis subsp. subtilis str. 168 hprT]: XMP + diphosphate = 5-phospho-alpha-D-ribose 1-diphosphate + xanthine
   note: natural substrates
   ids: KEGG R02142; MetaCyc XANPRIBOSYLTRAN-RXN; SABIO-RK 194; BRENDA BR47505
- purine-nucleoside phosphorylase (EC 2.4.2.1) [Homo sapiens LACC1, PNP; Mus musculus Lacc1, Pnp; Saccharomyces cerevisiae S288C PNP1; Escherichia coli K-12 deoD, pgeF, ppnP, xapA; Bacillus subtilis subsp. subtilis str. 168 deoD, pgeF, punA]: xanthosine + phosphate = alpha-D-ribose 1-phosphate + xanthine
   note: natural substrates
   ids: KEGG R02297; MetaCyc XANTHOSINEPHOSPHORY-RXN; BRENDA BS323174
Gene names in square brackets are Swiss-Prot proteins with that EC number.